Organism: Rattus norvegicus
Source: CORUM
Cell line: liver
Purification: affinity chromatography technologies
Reference: PMID 10811609

Subunits (3):
- Nploc4 (NPL4 homolog, ubiquitin recognition factor): Nuclear protein localization protein 4 homolog
- Vcp (valosin-containing protein): Transitional endoplasmic reticulum ATPase
- Ufd1 (ubiquitin recognition factor in ER associated degradation 1): Ubiquitin fusion degradation protein 1 homolog

Complex: p97-Ufd1-Npl4 complex
Ufd1/Npl4 and p47 compete for p97 binding and form alternative complexes in cytosol.
Functions: proteasome-mediated ubiquitin-dependent protein catabolic process; ubiquitin-dependent protein catabolic process; endoplasmic reticulum unfolded protein response; cytoplasm
